Curated model of A. baumannii ATCC 19606 (BioModels MODEL2406250008): Purine metabolism; rn01100 Metabolic pathways
Organism: Acinetobacter baumannii ATCC 19606 = CIP 70.34 = JCM 6841
22 reactions and 18 genes.

1. Adenosine 5'-monophosphate phosphohydrolase, EC 3.1.3.5
   H2O + AMP → Adenosine + Orthophosphate  (cytoplasm)
   Genes: PROKKA_02917 or PROKKA_02138 or PROKKA_02874

2. Adenosine aminohydrolase, EC 3.5.4.4
   Adenosine + H2O → Inosine + Ammonia  (cytoplasm)
   Genes: PROKKA_03362 or PROKKA_00480

3. ATP:AMP phosphotransferase, EC 2.7.4.3
   ATP + AMP → 2 ADP  (cytoplasm)
   Genes: PROKKA_00285

4. ATP:GDP phosphotransferase, EC 2.7.4.6
   GDP + ATP ⇌ GTP + ADP  (cytoplasm)
   Genes: PROKKA_00620

5. Xanthosine-5'-phosphate:L-glutamine amido-ligase (AMP-forming), EC 6.3.5.2
   Xanthosine 5'-phosphate + ATP + L-Glutamine → GMP + L-Glutamate + AMP + Diphosphate  (cytoplasm)
   Genes: PROKKA_02537 or PROKKA_00973

6. ATP:GMP phosphotransferase, EC 2.7.4.8
   GMP + ATP → GDP + ADP  (cytoplasm)
   Genes: PROKKA_01472

7. guanosine 5'-monophosphate phosphohydrolase, EC 3.1.3.5
   GMP + H2O → Guanosine + Orthophosphate  (cytoplasm)
   Genes: PROKKA_02917 or PROKKA_02138 or PROKKA_02874

8. GMP:diphosphate 5-phospho-alpha-D-ribosyltransferase, EC 2.4.2.7, 2.4.2.8, 2.4.2.22
   Diphosphate + GMP ⇌ 5-Phospho-alpha-D-ribose 1-diphosphate + Guanine  (cytoplasm)
   Genes: PROKKA_01614

9. AMP:diphosphate phospho-D-ribosyltransferase, EC 2.4.2.8
   Adenine + 5-Phospho-alpha-D-ribose 1-diphosphate → AMP + Diphosphate  (cytoplasm)
   Genes: PROKKA_01614 or PROKKA_01161

10. IMP:diphosphate phospho-D-ribosyltransferase, EC 2.4.2.8
   Hypoxanthine + 5-Phospho-alpha-D-ribose 1-diphosphate → Diphosphate + IMP  (cytoplasm)
   Genes: PROKKA_01161

11. Inosine 5'-monophosphate phosphohydrolase, EC 3.1.3.5
   IMP + H2O → Inosine + Orthophosphate  (cytoplasm)
   Genes: PROKKA_02917 or PROKKA_02138 or PROKKA_02874

12. Guanine aminohydrolase, EC 3.5.4.3
   Guanine + H2O ⇌ Xanthine + Ammonia  (cytoplasm)
   Genes: PROKKA_03643 or PROKKA_01159

13. Hypoxanthine:NAD+ oxidoreductase, EC 1.17.1.4
   Hypoxanthine + NAD+ ⇌ Xanthine + NADH + H+  (cytoplasm)
   Genes: PROKKA_02187 and PROKKA_02188

14. ATP:dAMP phosphotransferase, EC 2.7.4.3, 2.7.4.11
   ATP + dAMP ⇌ ADP + dADP  (cytoplasm)
   Genes: PROKKA_00285

15. ATP:dADP phosphotransferase, EC 2.7.4.6
   dADP + ATP ⇌ dATP + ADP  (cytoplasm)
   Genes: PROKKA_00620

16. 2'-deoxyguanosine 5'-monophosphate phosphohydrolase, EC 3.1.3.5, 3.1.3.89
   dGMP + H2O → Deoxyguanosine + Orthophosphate  (cytoplasm)
   Genes: PROKKA_02917 or PROKKA_02138 or PROKKA_02874

17. 2'-Deoxyadenosine 5'-diphosphate:oxidized-thioredoxin 2'-oxidoreductase, EC 1.17.4.1
   ADP + Thioredoxin → dADP + Thioredoxin disulfide + H2O  (cytoplasm)
   Genes: PROKKA_00449 and PROKKA_00451

18. 2'-Deoxyguanosine 5'-diphosphate:oxidized-thioredoxin 2'-oxidoreductase, EC 1.17.4.1
   GDP + Thioredoxin → dGDP + Thioredoxin disulfide + H2O  (cytoplasm)
   Genes: PROKKA_00449 and PROKKA_00451

19. ATP:dGDP phosphotransferase, EC 2.7.4.6
   dGDP + ATP ⇌ dGTP + ADP  (cytoplasm)
   Genes: PROKKA_00620

20. ATP:dGMP phosphotransferase, EC 2.7.4.8, 2.7.4.12
   dGMP + ATP ⇌ dGDP + ADP  (cytoplasm)
   Genes: PROKKA_01472

21. 2'-deoxyadenosine 5'-monophosphate phosphohydrolase, EC 3.1.3.5, 3.1.3.89
   dAMP + H2O → Deoxyadenosine + Orthophosphate  (cytoplasm)
   Genes: PROKKA_02917 or PROKKA_02138 or PROKKA_02874

22. Deoxyadenosine aminohydrolase, EC 3.5.4.4
   Deoxyadenosine + H2O ⇌ Deoxyinosine + Ammonia  (cytoplasm)
   Genes: PROKKA_03362 or PROKKA_00480